MNXR197498: 3,4-didehydroisoxanthin desaturase

Reaction: 4'-hydroxyechinenone + Acceptor = a reduced two electron carrier + 3,4,3',4'-tetradehydroisozeaxanthin
Not balanced or not checked.
Compounds:
- 4'-hydroxyechinenone (MNXM1368195; chebi:140610), C40H54O2, charge 0, SMILES CC1=C(/C=C/C(C)=C/C=C/C(C)=C/C=C/C=C(C)/C=C/C=C(C)/C=C/C2=C(C)C(O)CCC2(C)C)C(C)(C)CCC1=O
- Acceptor (MNXM8975; keggC:C00028)
- a reduced two electron carrier (MNXM36; metacycM:Donor-H2), H4*, charge 0, SMILES [H][*]([H])([H])[H]
- 3,4,3',4'-tetradehydroisozeaxanthin (MNXM722818; metacycM:CPD-7854), C40H52O2, charge 0, SMILES CC1=C(/C=C/C(C)=C/C=C/C(C)=C/C=C/C=C(C)/C=C/C=C(C)/C=C/C2=C(C)C(O)=CCC2(C)C)C(C)(C)CC=C1O
EC numbers: 1.1.99

The same reaction in each source database:
- MetaCyc RXN-16409: 4'-hydroxyechinenone + an oxidized electron carrier <= 3,4,3',4'-tetradehydroisozeaxanthin + a reduced two electron carrier
- ModelSEED rxn41370: 3,4,3',4'-tetradehydroisozeaxanthin + Donor-H2 = Acceptor + 4'-hydroxyechinenone
- ModelSEED rxn47378 (3,4-didehydroisoxanthin desaturase): Acceptor + 3,4-didehydroisozeaxanthin = 3,4,3',4'-tetradehydroisozeaxanthin + Donor-H2
